Curated chemical-gene interactions, Comparative Toxicogenomics Database
Organism: Rattus norvegicus

The compound results in increased expression of mRNA:
- Aars1, Abcc1, Abr, Abracl, Aco1, Acp5, Acsl5, Actr2, Actr3, Adam19, Adgrg1, Aen, Ahcyl2, Ahsa1, Aif1, Alas1, Aldh3b1, Aldh7a1, Aldoart2, Alg14, Ap2s1, Ap3b1, Apex1, Apobr, Apoe, Aprt, Arf1, Arhgdib, Arl8b, Arpc1b, Arpc3, Arsb, Asl, Atic, Atox1, Atp11a, Atp1a1, Atp1b1, Atp2a2, Atp5if1, Atp5pb, Atp6ap1, Atp6v0a1, Atp6v0b, Atp6v0c, Atp6v0d1, Atp6v0e1, Atp6v1a, Atp6v1b2, Atp6v1c1, Atp6v1d, Atp6v1f, Atp6v1g1, Atxn10, B3gnt7, B4galt5, Bag3, Bak1, Bcl3, Blvrb, Bpifa5, Bpifb1, Brk1, Brms1l, C10h16orf89, C1qa, C1qb, C1qbp, C1r, C2, C3, C3h11orf96, C4a, Prmt2ip, Cacybp, Calm1, Calm3, Calr, Capg, Caprin1, Capza1, Ca8, Ccdc28a, Ccdc93, Ccdc97, Ccl3, Ccl6, Ccl9, Ccng1, Cct3, Cct7, Cd302, Cd53, Cd6, Cd63, Cd68, Cd74, Cd83, Cdc123, Cfb, Cfd, Cfh, Cfhr4, Chchd2l3, Chchd6, Chia, Chlsn, Chordc1, Chst1, Ciapin1, Cib1, Cisd1, Cisd2, Ckb, Clic1, Clta, Clu, Cmtm7, Cndp1, Cnih1, Cnih4, Cnpy2, Col16a1, Col9a2, Commd4, Commd9, Comtd1, Cops9, Copz1, Coro7, Cotl1, Cox5a, Cox5b, Cp, Creg1, Creld1, Crip1, Crlf2, Csf2ra, Cst3, Cst7, Cstb, Ctps1, Ctps2, Ctsa, Ctsb, Ctsd, Ctse, Ctsf, Ctsh (PMID 39516272)
- Ctss, Ctu2, Cx3cl1, Cxcl1, Cxcl17, Cxcl3, Cyba, Cybc1, Cyp2s1, Cyp51, Cyrib, Dbnl, Ddit3, Defb4, Dennd2d, Dgat2, Dhrs7, Dnaja1, Dnajc15, Dnajc22, Dnajc3, Dnase2, Dohh, Dok3, Dpp3, Dram1, Dusp11, Dynlt1, Echs1, Efemp2, Eif3c, Eif4ebp1, Elf3, Emc6, Emp3, Eno1, Enpp2, Enpp3, Ermp1, Erp29, Erp44, Esrra, Esyt1, Evi2a, Fabp5, Farsb, Fasn, Fbxo25, Fcer1g, Fcgr1a, Fcgr2al1, Fcgr2b, Fdps, Fes, Fetub, Fh, Fkbp4, Flcn, Folr2, Ftl1, Fuca1, Fxyd2, Fxyd3, Fxyd5, G0s2, G6pd, Gaa, Gabarap, Gadd45gip1, Galk2, Gapdh, Gapdhl6, Gba1, Gda, Gdpd5, Ghitm, Glb1, Glipr1, Glmp, Glrx, Gls, Gngt2, Got2, Gpi, Gpn1, Gpnmb, Gpx1, Grb7, Grin2c, Grn, Gsta1, Gsta3, Gsto1, H2az1, Hacd3, Hadha, Hck, Hcst, Hdhd2, Hdlbp, Hebp1, Herpud1, Hexb, Hmox1, Hp, Hprt1, Hsd11b1, Hsp90ab1, Hsp90b1, Hspa5, Hspa8, Hspe1, Hyou1, Iah1, Ifi27l2a, Ifi30, Ifitm1, Ifitm2, Ifitm3, Igf2r, Igsf6, Igsf8, Ikbke, Il10rb, Il18, Il1b, Il1rn, Hacl2, Impdh2, Inhbb, Irf5, Itgam, Itgb2, Jak3, Jtb, Kdelr1, Khk, Lamp1, Lamp3, Laptm5, Lasp1, Lcn2, Lcp1, Ldhb, Leprotl1, Letm1, Lgals1, Lgals3, Lgals3bp, Lgmn (PMID 39516272)
- Lhpp, Lig1, Lipa, Litaf, Lman2, Lrg1, Lrp1, Lrp2, Lrrc59, Lrrk2, Lst1, Ltb, Ly6c, Ly6i, Lyl1, Lyplal1, Lyz2, Mafg, Man2a1, Man2b1, Man2b2, Manba, Manf, Mapkapk3, Mars1, Mcoln1, Mcpt8, Mcrip2, Mdh2, Me1, Med10, Metrnl, Mgp, Mgst1, Mien1, Mme, Mmp14, Mob1a, Mogs, Mospd2, Mpc1, Mpv17l2, Mpzl2, Mri1, Mrpl17, Mrpl18, Mrpl23, Mrpl24, Mrpl27, Mrpl36, Mrpl57, Msln, Msrb1, Mt1a, Mt2, Muc1, Mvd, Myo1f, Myo1g, Myo5a, Nadk, Nagk, Naprt, Napsa, Ncbp2, Nceh1, Ncf1, Ncf4, Ncoa1, Ndufa12, Ndufa2, Ndufb11, Ndufb2, Ndufb5, Ndufs3, Nme1, Nme2, Noc4l, Notch3, Noxo1, Npc1, Npc2, Nubp2, Nudt9, Nup50, Nup62, Nupr1, Odc1, Ogfrl1, Orai3, Oser1, Otulinl, Oxct1, P2ry6, P4hb, Paox, Park7, Parp1, Pck2, Pdia3, Pdia6, Pdlim7, Pet100, Pfn1, Pgam1, Pgk1, Pigk, Pkm, Pla2g15, Pld1, Plin2, Plod1, Plod3, Pnpla7, Polr2j, Por, Ppib, Ppic, Ppil1, Ppme1, Ppp4c, Ppt1, Prdx1, Prdx2, Prdx5, Prkar1b, Prkcsh, Psap, Sftpa1, Psmb2, Psmb5, Psmb8, Psmd8, Ptcd3, Ptdss1, Pttg1ip, Pycard, Qsox1, Rab1a, Rab27a, Rab31, Rab5if, Rac2, Ran, Rasa3, Rasal3, Rassf4, Rbm38, Rexo2, C9orf72, Rgs10 (PMID 39516272)
- Rilpl2, Riok3, Ripk3, Ripor2, Rmdn2, Rnase4, Rnasek, Rnaset2, Romo1, Rpia, Rplp0, Rpn2, Rps6ka1, Rragc, RT1-A, RT1-A1, RT1-Bb, RT1-CE16, RT1-CE2, RT1-Da, RT1-Db1, RT1-DMb, Rt1-ec2, Rtn3, S100a11, S100a8, S100a9, Sbno2, Scarb1, Scly, Scp2, Scpep1, Sdf2l1, Sdf4, Sdhb, Sec11c, Sec61b, Sel1l3, Selenoh, Sema4a, Serpinb1a, Serping1, Setsip, Sftpd, Sh3bgrl3, Sh3bp2, Sidt2, Sil1, Slc11a2, Slc15a3, Slc16a11, Slc16a3, Slc16a6, Slc22a18, Slc22a23, Slc25a11, Slc25a44, Slc26a6, Slc2a1, Slc31a2, Slc35b1, Slc35c1, Slc35e3, Slc38a10, Slc39a1, Slc39a13, Slc39a8, Slc41a1, Slc6a6, Slc9a1, Slirp, Slpi, Smap2, Smim29, Smpdl3a, Smurf1, Snd1, Snx18, Snx20, Sod1, Sod2, Spcs1, Spdef, Spint1, Sqle, Sqstm1, Srebf1, Srm, Ssr1, Ssr2, Ssr4, Ssu72, St14, St3gal4, St6gal1, Stap2, Stat5a, Sting1, Sts, Suclg1, Sulf2, Taldo1, Tapbp, Tbc1d1, Tbc1d2, Tbxas1, Tcf19, Tcirg1, Tcp1, Tec, Tekt2, Tent5a, Tes, Tex264, Tf, Ticam1, Timm13, Timp1, Tjp3, Tkt, Tlcd1, Tmbim4, Tmbim6, Tmed10, Tmed5, Tmem116, Tmem14c, Tmem256, Tmem33, Tmem69, Tmem86a, Tmsb10, Tnfaip8l2, Tnfsf12, Tnfsf13, Tnnt2, Tor4a, Trappc2l, Trappc9, Trem2, Trim47, Trpv2, Tspan4, Tspo, Ttc9, Tuba1c, Tuba4a, Tubb5, Txn1, Txndc11 (PMID 39516272)
- Tyrobp, Uap1, Uap1l1, Ubd, Ube2a, Ubqln1, Ubtd1, Uchl3, UGT1A6, Unc93b1, Uqcr10, Uqcrfs1, Usp34, Usp8, Vat1, Vcp, Vim, Vps36, Wdr1, Wdr83os, Wfdc2, Xdh, Yif1a, Zfand2a, Zfp46 (PMID 39516272)

The compound results in decreased expression of mRNA:
- Ablim3, Acsm5, Acta2, Adamts1, Adcy9, Adgrl1, Adgrl2, Ahnak, Akap5, Anxa8, Apol7bl1, Artn, Bach2, Bend5, Bmp2, C13h1orf115, C1ql3, C1qtnf2, Cavin2, Ccn1, Ccnjl, Ccnk, Ccr9, Cd99l2, Cdc37, Cdc42bpg, Cdh13, Cdk17, Cflar, Chm, Chrna1, Clcf1, Clcn3, Clcn6, Clec14a, Cngb1, Cntn3, Csrnp3, Ctf1, Ctrb1, Cwc22, Cx3cr1, Cxxc4, Cym, Cyp4a8, Cyyr1, Dclk2, Dlg5l3, Dsp, Dtwd1, Dusp14, Dusp26, Dusp8, E4f1, Efnb3, Elf2, Elfn2, Eloa2l, Eloc, Emc1, Eml5, Enpp1, Epha4, Ereg, Esm1, Evc2, Extl3, Fam234b, Fbn2, Fdft1, Fst, Fxyd7, Gabarapl2, Gbp5, Gbp7, Gimap1, Gimap4, Gimap9, Glra2, Glrx-ps4, Gp1bb, Gpr15lg, Greb1, Hic2, Hmgb1-ps33, Hoxa7, Idnk, Igf2, Igtp, Inhba, Jade1, Kank2, Katnal1, Kcnb1, Kcng1, Kcnmb2, Kctd4, Kif26a, Klf4, Krt79, Krt80, Lgals7, Lgr4, Lmcd1, Lmnb1, Lpl, Lrp5, Magea14, Mapt, Mcc, Mdh1b, Med12, Meox2, Mfsd1, Mix23, Mllt3, Mrpl10, Mylk, Nbl1, Ncoa2, Nepn, Nherf2, Nkain3, Nkain4, Npy, Nr4a1, Nrcam, Nrxn1, Ntrk3, Opn4, Or10al27, Or10al7, Or10q1, Or1f20d, Or1x2d, Or2r3b, Or5a3, Pcdh17, Pdlim3, Phf11b, Piezo2, Pinx1, Pla2g2d, Plag1, Ppp1r14c, Prm2, Prr14l, Psmb11, Ptprn2, Ptprr (PMID 39516272)
- R3hdm4, Rab6b, Ramp1, Rapgef6, Rassf2, Rgs7bp, Ripply3, Rnf150, Rpph1, RT1-M4, Satb1, Saxo1, Sdhaf3, Sec14l3, Serpinb10, Shbg, She, Slc38a5, Slc7a10, Slc7a12, Smokl3, Snapc5, Snurf, Sox5, Speer4cl5, Sstr4, Supt20h, Sycp2, Tas2r120, Tbx2, Tcf4, Tcf7l2, Tecpr1, Timd2, Tmem169, Tmem47, Tp53, Tp53i11, Tp63, Ttc4, Ube4b, Ucp3, Vmac, Vom2r67, Vom2r75, Wnt16, Wnt6, Zdhhc5, Zfp772 (PMID 39516272)

The compound affects the expression of mRNA:
- Pigr, RT1-T24-1 (PMID 39516272)

The compound results in increased expression of protein:
- S100a8, S100a9 (PMID 39516272)

Effects on cell and tissue processes:
- the compound results in increased cell population proliferation, in Pulmonary Alveoli, Epithelial Cells (PMID 39516272)
- the compound results in increased collagen fibril organization, in Lung (PMID 39516272)
- the compound results in increased leukocyte migration involved in inflammatory response, in Lung (PMID 39516272)

Compound: indium tin oxide (MeSH C109984)
